neuropeptide S receptor
KEGG ortholog K08376
Symbol: NPSR1, GPR154

Pathways
Neuroactive ligand-receptor interaction (map04080)

Diseases
Asthma (H00079)

Functional classification
KEGG Orthology (KO) > Brite Hierarchies > Protein families: signaling and cellular processes > G protein-coupled receptors
G protein-coupled receptors > Rhodopsin family > Peptide > Neuropeptide S

Genes in model organisms
Homo sapiens (human): NPSR1
Mus musculus (house mouse): Npsr1
Drosophila melanogaster (fruit fly): CCAP-R
Rattus norvegicus (rat): Npsr1

Cross-references
GO: 0008188

References
Laitinen T et al. Characterization of a common susceptibility locus for asthma-related traits. Science 304:300-4 (2004) PMID:15073379
